# DNASE1
Type: protein
Organism: Homo sapiens
Identifier: P24855
Protein name: Deoxyribonuclease-1

Curated causal relations that act on it:
1. RUNX3 (Runt-related transcription factor 3) increases the expression of DNASE1 by transcriptional regulation (indirect).
  Evidence (PMID 17956589; Homo sapiens, MKN-1 cell): Comprehensive analysis using a cDNA microarray showed that RUNX3 upregulated 17 apoptosis-related genes (including FADD, TRAF6, caspase-2, ING1, ING4, Calpain 10, and DNase1) and downregulated 135 apoptosis-related genes (including FLIP, PEA15, TXN2, HSPD1, IKK, and TIAL1) in MKN-1 cells.